# Map3k2 (mitogen activated protein kinase kinase kinase 2)

Organism: Rattus norvegicus
Source: PhosphoSitePlus regulatory sites

Modified sites with a known effect (3):
- S153 phosphorylation: AERKKRLsVVGPPNR | process: apoptosis, induced | PMID 28039298
- S164 phosphorylation: PPNRDRSsPPPGYIP | process: apoptosis, induced | PMID 28039298
- S239 phosphorylation: SRMPRAQsYPDNHQE | process: apoptosis, induced | PMID 28039298

Protein type: EC 2.7.11.25; KINASE; Kinase, protein; Protein kinase, STE; Protein kinase, Ser/Thr (non-receptor)
UniProt: F1M9D0
